The Whipworm Stichosome Porin (WSP) Family (TC 1.C.15)

Transporter Classification Database family. Class 1: Channels/Pores; subclass 1.C: Pore-Forming Toxins (Proteins and Peptides). 6 transport systems.

1.C.15.1.1  Putative porin TT95 (WSP) Nematodes TT95 (WSP) of Trichuris trichiura
  Substrates: molecule
  Protein: O44397 - TT95 aka WSP - Trichuris trichiura - Secreted / Multi-pass membrane protein
  PMIDs: 7991635, 10095112
  Pfam: PF00095

1.C.15.1.2  Caltrin II, a Ca2+ transport inhibitor of 76 aas and 1 N-terminal TMS.
  Example: Caltrin II of Cavia porcellus (guinea pig) [Animals]
  Substrates: molecule
  Protein: Caltrin2 (Q91VF8) - Calcium transport inhibitor caltrinII - Cavia porcellus (Guinea pig)

1.C.15.1.3  Uncharacterized protein of 105 aas and 1 N-terminal TMS.
  Example: UP of Diceros bicornis minor
  Protein: KAF5917502.1 - hypothetical protein HPG69_017394 - Diceros bicornis minor - 1 TMS

1.C.15.1.4  Anti-leukoproteinase-like protein of 132 aas and 1 N-terminal TMS.
  Example: Antileukoproteinase-like protein of Trachemys scripta elegans
  Protein: XP_034643885.1 - antileukoproteinase-like - Trachemys scripta elegans - 1 TMS

1.C.15.1.5  WAP four-disulfide core domain protein 5-like isoform X1of 118 aas and 1 N-terminal TMS.
  Example: Protein 5-like of Geotrypetes seraphini
  Protein: XP_033770158.1 - WAP four-disulfide core domain protein 5-like isoform X1 - Geotrypetes seraphini - 1 TMS

1.C.15.1.6  Sodium/potassium ATPase inhibitor SPAI-2-like protein of 76 aas with 1 N-terminal TMS.
  Example: SPAI-2-like protein of Parus major
  Protein: XP_015502791.1 - sodium/potassium ATPase inhibitor SPAI-2-like - Parus major - 1 TMS